# Autosomal Dominant Nocturnal Frontal Lobe Epilepsy
Organism: Homo sapiens
Source: DisGeNet, disease

Members (6):
CHRNA2, CHRNA4, CHRNB2, CRH, DEPDC5, KCNT1